S-adenosyl-L-methionine biosynthesis in Nitrobacter hamburgensis (strain DSM 10229 / NCIMB 13809 / X14)

Class: Amino-acid biosynthesis

Sub-pathway: S-adenosyl-L-methionine from L-methionine
Step 1 of 1: S-adenosylmethionine synthase, gene metK (Nham_2753), UniProt Q1QJR5, EC 2.5.1.6
  L-methionine + ATP + H2O = S-adenosyl-L-methionine + phosphate + diphosphate [RHEA:21080]
  Cofactors: Mg(2+), K(+)
  Location: Cytoplasm
  Function: Catalyzes the formation of S-adenosylmethionine (AdoMet) from methionine and ATP. The overall synthetic reaction is composed of two sequential steps, AdoMet formation and the subsequent tripolyphosphate hydrolysis which occurs prior to release of AdoMet from the enzyme.
  Evidence for the pathway: by sequence model
